Regulon: adaA regulon
Species: Bacillus subtilis 168
Database: CoryneRegNet 7
Regulator gene: BSU_01810, methylphosphotriester-DNA alkyltransferase and transcriptional regulator (AraC/XylS family)

Targets (2):
Operon starting at BSU_01810
  - adaA (BSU_01810), methylphosphotriester-DNA alkyltransferase and transcriptional regulator (AraC/XylS family): experimental (DBTBS), PMID 8376346
- alkA (BSU_01800), DNA-3-methyladenine glycosylase; prophage 1 region: site AGAATGTAATAGCAAGATAACAAAATGAGTAAAGATGATTATGTGA, experimental (DBTBS), PMID 8376346
